Pathway figure: Notch signaling pathway in macrophage polarization
Paper: Epigenetic regulatory mechanism of macrophage polarization in diabetic wound healing (Review). Jielin Song, et al. Mol Med Rep. 2025 Jan;31(1). PMC11551531, F5
Possible Homo sapiens genes, matched automatically to the figure's text: HES1, HES2, HES5, MYD88

Caption: The Notch signaling pathway in macrophage polarization. LPS, lipopolysaccharide; TLR, Toll-like receptor; NICD, Notch intracellular domain; NF-κB, nuclear factor kappa B; MyD88, myeloid differentiation primary response 88; iNOS, inducible nitric oxide synthase; IL, interleukin; CSL, Suppressor of Hairless, Lag-1; MAML, mastermind-like protein
